Caption: Phenylpropanoids (PP) are enriched in the cortex cell type. A scheme of the PP pathway with relative mRNA expression and metabolite accumulation in the core five cell types examined is shown. Gene expression () and metabolite accumulation are colored in representations of a root transverse section and a cut-away of a root tip. (A) Expression of flavonoid biosynthesis genes (log2) is enriched in the cortex relative to other cell types. (B) The majority of PPs show maximal abundance (log10) in the cortex relative to other cell types.
Paper: High-resolution metabolic mapping of cell types in plant roots. Arieh Moussaieff, et al. Proc Natl Acad Sci U S A. 2013 Mar 26;110(13):E1232-E1241. PMC3612672, F6
Pathway figure: Phenylpropanoids (PP) are enriched in the cortex cell type
